Calcium
KEGG drug group DG01980

Class
* Gastrointestinal agent

Members
* Calcium phosphate
* D00937  Calcium phosphate, dihydrate, dibasic (USP); Dibasic calcium phosphate hydrate (JP19)  <JP>
* D00938  Tricalcium phosphate
* D03302  Anhydrous diabasic calcium phosphate (JP19)
* D03303  Calcium phosphate, tribasic (NF)
* D06437  Anhydrous dibasic calcium phosphate (JP19)
* D03294  Calcium glubionate (USP/INN)
* Calcium gluconate
* D00935  Calcium gluconate (USP)
* D05463  Calcium gluconate hydrate (JP19)  <JP/US>
* D00932  Calcium carbonate (USP); Precipitated calcium carbonate (JP19)  <JP>
* Calcium lactate
* D00936  Calcium lactate (USP)
* D02254  Calcium lactate hydrate (JP19)  <JP>
* Calcium chloride
* C08130  Calcium chloride anhydrous
* D02256  Calcium chloride (USP); Calcium chloride hydrate (JP19)  <JP/US>
* Gluceptate
* D00934  Calcium gluceptate (USP); Calcium glucoheptonate (INN)
* D04330  Gluceptate sodium (USAN)
* D00933  Calcium citrate (USP)
* D03309  Calcium silicate (NF)
* D03306  Calcium polycarbophil (USP); Polycarbophil calcium (JAN)  <JP>
* D01598  Calcium L-aspartate hydrate (JAN)  <JP>
* Calcium acetate
* D00931  Calcium acetate (USP)  <US>
* D02257  Calcium acetate (JAN)
